References for The 14-3-3 protein (14-3-3) Family (TC 8.A.98)

Asih, P.R., A. Poljak, M. Kassiou, Y.D. Ke, and L.M. Ittner. (2022). Differential mitochondrial protein interaction profile between human translocator protein and its A147T polymorphism variant. PLoS One 17: e0254296.
Cornell, B. and K. Toyo-Oka. (2017). 14-3-3 Proteins in Brain Development: Neurogenesis, Neuron.al Migration and Neuromorphogenesis. Front Mol Neurosci 10: 318.
Gu, Y.M., Y.H. Jin, J.K. Choi, K.H. Baek, C.Y. Yeo, and K.Y. Lee. (2006). Protein kinase A phosphorylates and regulates dimerization of 14-3-3 epsilon. FEBS Lett. 580: 305-310.
Jin, Y., M.S. Dai, S.Z. Lu, Y. Xu, Z. Luo, Y. Zhao, and H. Lu. (2006). 14-3-3gamma binds to MDMX that is phosphorylated by UV-activated Chk1, resulting in p53 activation. EMBO. J. 25: 1207-1218.
Kilisch, M., O. Lytovchenko, B. Schwappach, V. Renigunta, and J. Daut. (2015). The role of protein-protein interactions in the intracellular traffic of the potassium channels TASK-1 and TASK-3. Pflugers Arch 467: 1105-1120.
Klein, J.D. and J.M. Sands. (2016). Urea transport and clinical potential of urearetics. Curr Opin Nephrol Hypertens 25: 444-451.
Lang, F., A. Eylenstein, and E. Shumilina. (2012). Regulation of Orai1/STIM1 by the kinases SGK1 and AMPK. Cell Calcium 52: 347-354.
Mrowiec, T. and B. Schwappach. (2006). 14-3-3 proteins in membrane protein transport. Biol Chem 387: 1227-1236.
Smith, A.J., J. Daut, and B. Schwappach. (2011). Membrane proteins as 14-3-3 clients in functional regulation and intracellular transport. Physiology (Bethesda) 26: 181-191.
Suhda, S., Y. Yamamoto, S. Wisesa, R. Sada, and T. Sakisaka. (2023). The 14-3-3γ isoform binds to and regulates the localization of endoplasmic reticulum (ER) membrane protein TMCC3 for the reticular network of the ER. J. Biol. Chem. 299: 102813.
Tsuruta, F., J. Sunayama, Y. Mori, S. Hattori, S. Shimizu, Y. Tsujimoto, K. Yoshioka, N. Masuyama, and Y. Gotoh. (2004). JNK promotes Bax translocation to mitochondria through phosphorylation of 14-3-3 proteins. EMBO. J. 23: 1889-1899.
Vitavska, O., R. Bartölke, K. Tabke, J.J. Heinisch, and H. Wieczorek. (2018). Interaction of mammalian and plant H/sucrose transporters with 14-3-3 proteins. Biochem. J. 475: 3239-3254.
Wang, X., N. Grammatikakis, A. Siganou, and S.K. Calderwood. (2003). Regulation of molecular chaperone gene transcription involves the serine phosphorylation, 14-3-3 epsilon binding, and cytoplasmic sequestration of heat shock factor 1. Mol. Cell Biol. 23: 6013-6026.
Williams, R., M. Laskovs, R.I. Williams, A. Mahadevan, and J. Labbadia. (2020). A Mitochondrial Stress-Specific Form of HSF1 Protects against Age-Related Proteostasis Collapse. Dev Cell 54: 758-772.e5.
Zhou, Y., S. Reddy, H. Murrey, H. Fei, and I.B. Levitan. (2003). Monomeric 14-3-3 protein is sufficient to modulate the activity of the Drosophila slowpoke calcium-dependent potassium channel. J. Biol. Chem. 278: 10073-10080.